Category: Many adult tissues
Organism: Homo sapiens
Source: UniProt tissue, tissue

Members (3):
1. FRAS1, MAP2K5, MAPK7